Possible Homo sapiens genes, matched automatically to the figure's text: NAMPT, NMNAT2, NMNAT1, NMNAT3

Caption: The central role of NMPRTase (Nampt*) in the salvage pathway for NAD biosynthesis and related cellular functions. ADP—adenosine diphosphate; ATP—adenosine triphosphate; cADPR—cyclic ADP-ribose; NAADP—nicotinic acid-adenine dinucleotide phosphate; NAD—nicotinamide adenine dinucleotide; NADP—nicotinamide adenine dinucleotide phosphate; NAD(P)H—nicotinamide adenine dinucleotide (phosphate), reduced form; Nampt—nicotinamide phosphoribosyltransferase; NMN—nicotinamide mononucleotide; Nmnat—nicotinamide mononucleotide adenylyltransferase; PARP—poly-ADP-ribose polymerase; PPi—inorganic pyrophosphate; PRPP—5-phosphoribosyl-1-pyrophosphate.
Paper: Is PBEF/Visfatin/Nampt an Authentic Adipokine Relevant to the Metabolic Syndrome?. Jaswinder K. Sethi. Curr Hypertens Rep. ;9(1):33-38. PMC4301309, Figure 1
Pathway figure: Central role of NMPRTase (Nampt*) in the salvage pathway for NAD biosynthesis and related cellular functions
